SAMM50
Organism: Homo sapiens
Identifier: Q9Y512
Protein name: Sorting and assembly machinery component 50 homolog

Regulation collected from pathway and interaction resources:
Binding partners, no direction known: CHCHD3 [HINT, HuRI, IntAct; PMID 33961781, 34037656, 25416956, 32296183]; MEOX2 [HPRD, SPIKE; PMID 16189514, 17145710]

Intercellular roles and location: intracellular, transmembrane